Caption: Proposed biosynthetic pathway for the communesin alkaloids
Paper: Recent Advances on the Total Syntheses of the Communesin Alkaloids and Perophoramidine. Barry M. Trost, et al. Chemistry. ;21(46):16318-16343. PMC4698125, S1
Pathway figure: Proposed biosynthetic pathway for the communesin alkaloids
